C5AR1
Type: protein
Organism: Homo sapiens
Identifier: P21730
Protein name: C5a anaphylatoxin chemotactic receptor 1

Curated causal relations that act on it:
1. C5 (Complement C5) up-regulates the activity of C5AR1 by binding; regulator modified by cleavage:Arg751;Arg677.
  Evidence (PMID 1847994; Homo sapiens; complement C5a (anaphylatoxin) fragment: PRO_0000005988): The chemotactic receptor for human C5a anaphylatoxin The human C5a receptor was cloned from U937 and HL-60 cells and identified by high affinity binding when expressed in COS-7 cells.
2. Avacopan (chemical) down-regulates the activity of C5AR1 by binding.
  Evidence (PMID 31734405; Homo sapiens): CCX168 (avocapan), a C5aR antagonist, has proven its safety and efficiency in phase I and phase II trials conducted in AAV patients.
3. PRKCB (Protein kinase C beta type) down-regulates C5AR1 by phosphorylation at Ser334 (SVVRESKsFTRSTVD).
  Evidence (PMID 17145764; Homo sapiens): Dynamics of protein kinase c-mediated phosphorylation of the complement c5a receptor on serine 334. Analysis of c5ar ser/ala mutants that possess a single intact serine residue either at position 334 or at neighboring positions 327, 332, or 338 revealed functional redundancy of c-terminal phosphorylation sites since all 4 serine residues could individually support c5ar internalization and desensitization
4. PRKCD (Protein kinase C delta type) down-regulates C5AR1 by phosphorylation at Ser334 (SVVRESKsFTRSTVD).
  Evidence (PMID 12464600; Homo sapiens): Whole cell phosphorylation assays with specific inhibitors as well as in vitro phosphorylation assays with recombinant enzymes and peptide substrates revealed that phosphorylation of ser-334 is regulated by protein kinase c-beta this study is among the first to analyze in a detailed manner, using a non-mutational approach, modifications of a defined phosphorylation site in a g protein-coupled receptor and to correlate these findings with functional parameters of receptor deactivation.
  Evidence (PMID 10636859; Homo sapiens): Whole cell phosphorylation assays with specific inhibitors as well as in vitro phosphorylation assays with recombinant enzymes and peptide substrates revealed that phosphorylation of ser-334 is regulated by protein kinase c-beta this study is among the first to analyze in a detailed manner, using a non-mutational approach, modifications of a defined phosphorylation site in a g protein-coupled receptor and to correlate these findings with functional parameters of receptor deactivation.
  Evidence (PMID 17145764; Homo sapiens): Whole cell phosphorylation assays with specific inhibitors as well as in vitro phosphorylation assays with recombinant enzymes and peptide substrates revealed that phosphorylation of ser-334 is regulated by protein kinase c-beta this study is among the first to analyze in a detailed manner, using a non-mutational approach, modifications of a defined phosphorylation site in a g protein-coupled receptor and to correlate these findings with functional parameters of receptor deactivation.